Curated chemical-gene interactions, Comparative Toxicogenomics Database (part 1 of 2)
Organism: Rattus norvegicus

The compound results in increased expression of mRNA:
- Cpe, Pam, Pcsk2, Slc18a2, Vgf (PMID 8189248)
- Dbh, Ddc, Fos, Jun, Pnmt (PMID 1359376)
- Drd1, Drd2, Gnai2, Gnao1, Gnas (PMID 8419537)
- Chga, Chgb, Scg2 (PMID 1907749)
- Crh, Nts, Vip (PMID 1850078)
- Agtr2, Ncf1 (PMID 20964730)
- Adra1d (PMID 15159276)
- Adra2a (PMID 11264240)
- Adrb1 (PMID 1336118)
- Adrb2 (PMID 1664493)
- Chrm1 (PMID 1506860)
- Egr1 (PMID 9729266)
- Gad1 (PMID 8774452)
- Gal (PMID 1279347)
- Gch1 (PMID 8103077)
- Il18 (PMID 8999896)
- Kcna5 (PMID 12606256)
- Ngf (PMID 1996081)
- Nos1 (PMID 7533141)
- Npy (PMID 1671012)
- Nr3c1 (PMID 7984052)
- Penk (PMID 1331675)
- Pomc (PMID 20504635)
- Pts (PMID 7545485)
- Tac1 (PMID 17719177)
- Th (PMID 11438978)

The compound results in increased expression of protein:
- Gnai1, Gnai2, Gnai3, Gnao1, Gnas (PMID 11264240)
- Agtr2, Ncf1 (PMID 20964730)
- Bax, Tnfsf10 (PMID 19463876)
- Chgb, Npy (PMID 1907749)
- Hgf, Ptgs2 (PMID 16081063)
- Adrb1 (PMID 1336118)
- Cat (PMID 19109989)
- Crem (PMID 8810303)
- Crh (PMID 1850078)
- Egr1 (PMID 8063705)
- Fos (PMID 1686849)
- Grm5 (PMID 16890937)
- Ngf (PMID 1996081)
- Nos1 (PMID 7533141)
- Penk (PMID 3838946)
- Prl (PMID 11071396)
- Prss1 (PMID 8625754)
- Snca (PMID 38229316)
- Th (PMID 1976760)
- Tnf (PMID 33279466)

The compound results in decreased expression of mRNA:
- Rgs10, Rgs2, Rgs4, Rgs5, Rgs8, Rgs9 (PMID 14505795)
- Kcnd2, Kcnd3 (PMID 12606256)
- Cnr1 (PMID 11358453)
- Gal (PMID 9512271)
- Grm5 (PMID 16890937)
- Npy (PMID 2233698)
- Penk (PMID 4078631)
- Pnmt (PMID 1687976)
- Rasd2 (PMID 16352400)
- Slc6a2 (PMID 7478180)
- Slc6a4 (PMID 10027743)
- Th (PMID 20504635)

The compound results in decreased expression of protein:
- Bcl2 (PMID 19463876)
- Bdnf (PMID 33279466)
- Cat (PMID 14685008)
- Chrm1 (PMID 1506860)
- Npy (PMID 3805164)
- Odc1 (PMID 6519379)
- Prss1 (PMID 8625754)

The compound results in increased activity of protein:
- Casp3, Casp8 (PMID 19463876)
- Dbh (PMID 7984052)
- Th (PMID 1978789)
- Tph1 (PMID 8369965)

The compound results in increased expression of mRNA alternative form:
- Crem (PMID 8810303)
- Drd2 (PMID 1331675)
- Gch1 (PMID 8103077)

The compound results in decreased activity of protein:
- Dbh (PMID 7984052)
- Slc18a2 (PMID 29908239)
- Tph1 (PMID 8369965)

The compound affects the activity of protein:
- Ache (PMID 28212939)
- Th (PMID 1981253)

The compound results in increased stability of mRNA:
- Adrb1 (PMID 1336118)
- Th (PMID 11161478)

The compound affects the expression of mRNA:
- C3, Fabp7 (PMID 18363858)

The compound results in increased expression of protein alternative form:
- Crem (PMID 11438978)
- Pomc (PMID 8479280)

The compound results in increased stability of protein:
- Dbh (PMID 7984052)

The compound results in increased phosphorylation of protein:
- Fos (PMID 9210518)

The compound results in decreased expression of protein alternative form:
- Gnas (PMID 1336118)

Interactions in context:
- [Plant Extracts results in increased abundance of Dronabinol] inhibits the reaction [the compound affects the activity of ACHE protein] (PMID 28212939)
- ADRA1D protein results in increased susceptibility to the compound (PMID 15159276)
- the compound inhibits the reaction [Cocaine results in increased expression of ARC mRNA] (PMID 7722525)
- IAPP protein inhibits the reaction [the compound results in increased expression of BAX protein] (PMID 19463876)
- IAPP protein inhibits the reaction [the compound results in decreased expression of BCL2 protein] (PMID 19463876)
- cerebrolysin inhibits the reaction [the compound results in decreased expression of BDNF protein] (PMID 33279466)
- Fluoxetine inhibits the reaction [the compound results in decreased expression of BDNF protein] (PMID 33279466)
- IAPP protein inhibits the reaction [the compound results in increased activity of CASP3 protein] (PMID 19463876)
- IAPP protein inhibits the reaction [the compound results in increased activity of CASP8 protein] (PMID 19463876)
- Plant Extracts inhibits the reaction [the compound results in decreased expression of CAT protein] (PMID 16444668, 19761039, 20628966)
- Quercetin inhibits the reaction [the compound results in decreased expression of CAT protein] (PMID 14685008)
- [Troglitazone co-treated with [Hydrochlorothiazide co-treated with Hydralazine co-treated with the compound]] results in decreased expression of CDKN1B protein (PMID 11318962)
- [Hydrochlorothiazide co-treated with Hydralazine co-treated with the compound] inhibits the reaction [Desoxycorticosterone Acetate affects the localization of CDKN2A protein] (PMID 18504326)
- [Hydrochlorothiazide co-treated with Hydralazine co-treated with the compound] inhibits the reaction [Desoxycorticosterone Acetate results in increased expression of CDKN2A mRNA] (PMID 18504326)
- the compound promotes the reaction [CREM protein binds to TH promoter] (PMID 11438978)
- the compound promotes the reaction [Benzo(a)pyrene results in increased expression of and results in increased activity of CYP1A2 protein] (PMID 16510159)
- the compound promotes the reaction [Benzo(a)pyrene results in increased expression of CYP1A2 mRNA] (PMID 16510159)
- [the compound results in decreased abundance of Catecholamines] promotes the reaction [Benzo(a)pyrene results in increased expression of and results in increased activity of CYP1A2 protein] (PMID 16510159)
- [the compound results in decreased abundance of Catecholamines] promotes the reaction [Benzo(a)pyrene results in increased expression of CYP1A2 mRNA] (PMID 16510159)
- the compound inhibits the reaction [Isoproterenol results in increased expression of CYSS mRNA] (PMID 9447264)
- eticlopride inhibits the reaction [[the compound co-treated with Levodopa] results in increased expression of EGR1 mRNA] (PMID 9890435)
- Quinpirole inhibits the reaction [the compound results in increased expression of EGR1 mRNA] (PMID 9729266)
- [the compound co-treated with Levodopa] results in increased expression of EGR1 mRNA (PMID 9890435)
- the compound promotes the reaction [Dextroamphetamine results in increased expression of EGR1 mRNA] (PMID 1347779)
- SCH 23390 inhibits the reaction [[the compound co-treated with Levodopa] results in increased expression of EGR1 mRNA] (PMID 9890435)
- SCH 23390 inhibits the reaction [the compound promotes the reaction [Dextroamphetamine results in increased expression of EGR1 mRNA]] (PMID 1347779)
- ERBB2 protein results in increased susceptibility to the compound (PMID 8093862)
- 2,3,4,5-Tetrahydro-7,8-dihydroxy-1-phenyl-1H-3-benzazepine promotes the reaction [the compound results in increased expression of FOS protein] (PMID 7845612)
- 3,7-dimethyl-1-propargylxanthine inhibits the reaction [the compound results in increased expression of FOS protein] (PMID 8577368)
- 8-(3-chlorostyryl)caffeine promotes the reaction [Quinpirole inhibits the reaction [the compound results in increased expression of FOS protein]] (PMID 8577368)
- Quinpirole inhibits the reaction [the compound results in increased expression of FOS protein] (PMID 7914358, 8577368)
- Quinpirole promotes the reaction [the compound results in increased expression of FOS protein] (PMID 7845612)
- the compound inhibits the reaction [[2,3,4,5-Tetrahydro-7,8-dihydroxy-1-phenyl-1H-3-benzazepine co-treated with Quinpirole] results in increased expression of FOS protein] (PMID 8102797)
- the compound inhibits the reaction [Cocaine results in increased expression of FOS protein] (PMID 2118661)
- the compound promotes the reaction [2,3,4,5-Tetrahydro-7,8-dihydroxy-1-phenyl-1H-3-benzazepine results in increased expression of FOS protein] (PMID 8864302)
- the compound promotes the reaction [Amphetamine results in increased expression of FOS protein] (PMID 2118661)
- the compound promotes the reaction [Quinpirole results in increased expression of FOS protein] (PMID 8864302)
- Theophylline inhibits the reaction [the compound results in increased expression of FOS protein] (PMID 8577368)
- Clenbuterol inhibits the reaction [the compound results in increased expression of GAD1 mRNA] (PMID 8774452)
- Desipramine inhibits the reaction [the compound results in increased expression of GAL mRNA] (PMID 1717808)
- the compound inhibits the reaction [Levodopa results in decreased cleavage of GAST protein] (PMID 10332097)
- IAPP protein inhibits the reaction [the compound results in increased expression of TNFSF10 protein] (PMID 19463876)
- the compound promotes the reaction [Dextroamphetamine results in increased expression of JUNB mRNA] (PMID 1347779)
- SCH 23390 inhibits the reaction [the compound promotes the reaction [Dextroamphetamine results in increased expression of JUNB mRNA]] (PMID 1347779)
- Chlorisondamine inhibits the reaction [the compound results in increased expression of NPY mRNA] (PMID 1714554)
- Chlorisondamine promotes the reaction [the compound results in increased expression of NPY mRNA] (PMID 1714554)
- Dexamethasone inhibits the reaction [the compound results in increased expression of NPY mRNA] (PMID 20504635)
- [Troglitazone co-treated with [Hydrochlorothiazide co-treated with Hydralazine co-treated with the compound]] results in decreased expression of PCNA protein (PMID 11318962)
- Apomorphine inhibits the reaction [the compound results in increased expression of PENK mRNA] (PMID 17719177)
- Chlorisondamine inhibits the reaction [the compound results in decreased expression of PNMT mRNA] (PMID 1714554)
- Dexamethasone inhibits the reaction [the compound results in decreased expression of PNMT mRNA] (PMID 20504635)
- POMC protein alternative form inhibits the reaction [the compound results in decreased expression of PNMT mRNA] (PMID 20504635)
- the compound results in increased expression of and results in increased activity of PNMT protein (PMID 8479280)
- [Troglitazone co-treated with [Hydrochlorothiazide co-treated with Hydralazine co-treated with the compound]] results in decreased expression of SERPINE1 mRNA (PMID 11318962)
- [Troglitazone co-treated with [Hydrochlorothiazide co-treated with Hydralazine co-treated with the compound]] results in decreased expression of SERPINE1 protein (PMID 11318962)
- the compound inhibits the reaction [SLC18A2 protein results in increased uptake of Serotonin] (PMID 1438304, 18287335)
- Serotonin inhibits the reaction [SLC18A2 protein binds to the compound] (PMID 9038139)
- SLC18A2 protein binds to the compound (PMID 9038139)
- Dextromethorphan promotes the reaction [zolmitriptan inhibits the reaction [the compound results in increased expression of SNCA protein]] (PMID 38229316)
- Glutamic Acid inhibits the reaction [zolmitriptan inhibits the reaction [the compound results in increased expression of SNCA protein]] (PMID 38229316)
- [Levodopa co-treated with Carbidopa] inhibits the reaction [the compound results in increased expression of SNCA protein] (PMID 38229316)
- zolmitriptan inhibits the reaction [the compound results in increased expression of SNCA protein] (PMID 38229316)
- [the compound co-treated with Apomorphine] results in increased expression of SYT7 mRNA (PMID 17719177)
- [2,3,4,5-Tetrahydro-7,8-dihydroxy-1-phenyl-1H-3-benzazepine co-treated with the compound co-treated with Quinpirole] results in increased expression of TAC1 mRNA (PMID 9751140)
- [2,3,4,5-Tetrahydro-7,8-dihydroxy-1-phenyl-1H-3-benzazepine co-treated with the compound] results in increased expression of TAC1 mRNA (PMID 9751140)
- Apomorphine promotes the reaction [the compound results in increased expression of TAC1 mRNA] (PMID 17719177)
- Bicuculline promotes the reaction [the compound affects the activity of TH protein] (PMID 1981253)
- Bicuculline promotes the reaction [the compound results in increased expression of TH mRNA] (PMID 1981253)
- Chlorisondamine inhibits the reaction [the compound results in increased expression of TH mRNA] (PMID 1714554)
- Chlorisondamine promotes the reaction [the compound results in increased expression of TH mRNA] (PMID 1714554)
- Desipramine inhibits the reaction [the compound results in increased expression of TH mRNA] (PMID 1717808)
- the compound results in increased expression of and results in increased activity of TH protein (PMID 1687822)
- cerebrolysin inhibits the reaction [the compound results in increased expression of TNF protein] (PMID 33279466)
- Fluoxetine inhibits the reaction [the compound results in increased expression of TNF protein] (PMID 33279466)

Effects on cell and tissue processes:
- [Plant Extracts results in increased abundance of Dronabinol] inhibits the reaction [the compound results in increased acetylcholinesterase activity], in Cerebral Cortex (PMID 28212939)
- the compound results in increased acetylcholinesterase activity, in Cerebral Cortex (PMID 28212939)
- the compound results in increased acetylcholinesterase activity, in Hippocampus (PMID 28212939)
- the compound inhibits the reaction [Rotenone results in increased apoptotic process], in PC12 Cells (PMID 15659109)
- the compound promotes the reaction [1-(gamma-chloropropyl)-2-chloromethylpiperidine results in increased cell death], in Liver, Cell Line, Tumor (PMID 7380136)
- the compound promotes the reaction [Paraquat results in increased cell death], in PC12 Cells (PMID 24743698)
- the compound results in increased cell population proliferation, in Adrenal Medulla, Chromaffin Cells (PMID 8545835)
- Glutamic Acid inhibits the reaction [zolmitriptan inhibits the reaction [the compound affects cognition]] (PMID 38229316)
- [Levodopa co-treated with Carbidopa] inhibits the reaction [the compound affects cognition] (PMID 38229316)
- the compound affects cognition (PMID 38229316)
- zolmitriptan inhibits the reaction [the compound affects cognition] (PMID 38229316)
- Glutamic Acid inhibits the reaction [zolmitriptan inhibits the reaction [[the compound results in increased detection of oxidative stress] which results in decreased abundance of Glutathione]], in Brain (PMID 38229316)
- Glutamic Acid inhibits the reaction [zolmitriptan inhibits the reaction [[the compound results in increased detection of oxidative stress] which results in increased abundance of Malondialdehyde]], in Brain (PMID 38229316)
- [Levodopa co-treated with Carbidopa] inhibits the reaction [[the compound results in increased detection of oxidative stress] which results in decreased abundance of Glutathione], in Brain (PMID 38229316)
- [Levodopa co-treated with Carbidopa] inhibits the reaction [[the compound results in increased detection of oxidative stress] which results in increased abundance of Malondialdehyde], in Brain (PMID 38229316)
- [Plant Extracts results in increased abundance of Dronabinol] promotes the reaction [[the compound results in increased detection of oxidative stress] which results in increased lipid catabolic process], in Cerebral Cortex (PMID 28212939)
- [Plant Extracts results in increased abundance of Dronabinol] promotes the reaction [[the compound results in increased detection of oxidative stress] which results in increased lipid catabolic process], in Hippocampus (PMID 28212939)
- the compound results in increased detection of oxidative stress, in Cerebral Cortex (PMID 28212939)
- the compound results in increased detection of oxidative stress, in Hippocampus (PMID 28212939)
- the compound results in increased detection of oxidative stress, in Brain (PMID 38229316)
- [the compound results in increased detection of oxidative stress] which affects lipid catabolic process, in Cerebral Cortex (PMID 28212939)
- [the compound results in increased detection of oxidative stress] which affects lipid catabolic process, in Hippocampus (PMID 28212939)
- [[the compound results in increased detection of oxidative stress] which affects lipid catabolic process] which results in increased abundance of Malondialdehyde, in Cerebral Cortex (PMID 28212939)
- [[the compound results in increased detection of oxidative stress] which affects lipid catabolic process] which results in increased abundance of Malondialdehyde, in Hippocampus (PMID 28212939)
- [the compound results in increased detection of oxidative stress] which affects nitric oxide metabolic process, in Hippocampus (PMID 28212939)
- [[the compound results in increased detection of oxidative stress] which affects nitric oxide metabolic process] which results in increased abundance of Nitric Oxide, in Cerebral Cortex (PMID 28212939)
- [[the compound results in increased detection of oxidative stress] which affects nitric oxide metabolic process] which results in increased abundance of Nitric Oxide, in Hippocampus (PMID 28212939)
- [the compound results in increased detection of oxidative stress] which results in decreased abundance of Glutathione, in Brain (PMID 38229316)
- [the compound results in increased detection of oxidative stress] which results in increased abundance of Malondialdehyde, in Brain (PMID 38229316)
- zolmitriptan inhibits the reaction [[the compound results in increased detection of oxidative stress] which results in decreased abundance of Glutathione], in Brain (PMID 38229316)
- zolmitriptan inhibits the reaction [[the compound results in increased detection of oxidative stress] which results in increased abundance of Malondialdehyde], in Brain (PMID 38229316)
- Catechin inhibits the reaction [the compound results in decreased dopamine biosynthetic process], in Neostriatum (PMID 23206800)
- the compound results in decreased dopamine biosynthetic process, in Central Nervous System (PMID 23206800)
- the compound results in decreased dopamine biosynthetic process, in Neostriatum (PMID 23206800)
- cerebrolysin inhibits the reaction [[the compound affects dopamine metabolic process] which results in decreased abundance of Dopamine], in Cerebral Cortex (PMID 33279466)

Compound: Reserpine (MeSH D012110)
